MNXR187962: reaction in the MetaNetX namespace

Reaction: a [methyl-Co(III) trimethylamine-specific corrinoid protein] (MNXM12257) + coenzyme M (MNXM399) = a [Co(I) trimethylamine-specific corrinoid protein] (MNXM8887)
Not balanced or not checked.
Compounds:
- a [methyl-Co(III) trimethylamine-specific corrinoid protein] (MNXM12257; metacycM:Methylated-MttC-Proteins), C55H82CoN14O9*2, charge 1, SMILES [*]N[C@@H](CC1=CNC=[N+]1[Co-3]123(C)N4C5=C(C)C6=[N+]1C(=CC1=[N+]2C(=C(C)C2=[N+]3[C@@](C)([C@H]4[C@H](CC(N)=O)[C@@]5(C)CCC(=O)NC[C@@H](C)O)[C@@](C)(CC(N)=O)[C@@H]2CCC(N)=O)[C@@](C)(CC(N)=O)[C@@H]1CCC(N)=O)C(C)(C)[C@@H]6CCC(N)=O)C([*])=O
- coenzyme M (MNXM399; chebi:58319), C2H5O3S2, charge -1, SMILES O=S(=O)([O-])CCS
- a [Co(I) trimethylamine-specific corrinoid protein] (MNXM8887; metacycM:MttC-Proteins), C54H79CoN14O9*2, charge 0, SMILES [*]N[C@@H](CC1=CNC=[N+]1[Co-4]123N4C5=C(C)C6=[N+]1C(=CC1=[N+]2C(=C(C)C2=[N+]3[C@@](C)([C@H]4[C@H](CC(N)=O)[C@@]5(C)CCC(=O)NC[C@@H](C)O)[C@@](C)(CC(N)=O)[C@@H]2CCC(N)=O)[C@@](C)(CC(N)=O)[C@@H]1CCC(N)=O)C(C)(C)[C@@H]6CCC(N)=O)C([*])=O

The same reaction in each source database:
- ModelSEED rxn48375: CoM + Methylated-MttC-Proteins = H+ + MttC-Proteins
